Compound: Dicloxacillin
KEGG compound C06950

Properties:
  Formula: C19H17Cl2N3O5S
  Exact mass: 469.0266
  Mol weight: 470.33

Comment:
  Same as: D02348

Cross-references:
  CAS: 3116-76-5
  PubChem: 9165
  ChEBI: 4511
  J-GLOBAL: J3.048A
